Msr1 (MGI:MGI:98257)
GO-CAM causal activity model. Organism: Mus musculus.

Annotated activities:
- Msr1 acts causally upstream of or within lipoprotein transport (occurs in femur; occurs in macrophage) [mutant phenotype: PMID 17148552]